MNXR202912: reaction in the MetaNetX namespace

Reaction: a short-chain (2E)-enoyl-CoA + H2O2 = a short-chain 2,3-saturated fatty acyl-CoA + O2
Not balanced or not checked.
Compounds:
- a short-chain (2E)-enoyl-CoA (MNXM151685; chebi:87488), C24H33N7O17P3S*, charge -4, SMILES [*]/C=C/C(=O)SCCNC(=O)CCNC(=O)[C@H](O)C(C)(C)COP(=O)([O-])OP(=O)([O-])OC[C@H]1O[C@@H](N2C=NC3=C2N=CN=C3N)[C@H](O)[C@@H]1OP(=O)([O-])[O-]
- H2O2 (MNXM732620; chebi:16240), H2O2, charge 0, SMILES [H]OO[H]
- a short-chain 2,3-saturated fatty acyl-CoA (MNXM151686; chebi:87487), C24H35N7O17P3S*, charge -4, SMILES [*]CCC(=O)SCCNC(=O)CCNC(=O)[C@H](O)C(C)(C)COP(=O)([O-])OP(=O)([O-])OC[C@H]1O[C@@H](N2C=NC3=C2N=CN=C3N)[C@H](O)[C@@H]1OP(=O)([O-])[O-]
- O2 (MNXM735438; chebi:15379), O2, charge 0, SMILES O=O

The same reaction in each source database:
- Rhea 78859: a short-chain 2,3-saturated fatty acyl-CoA + O2 = a short-chain (2E)-enoyl-CoA + H2O2
